Curated chemical-gene interactions, Comparative Toxicogenomics Database
Organism: Homo sapiens

The compound results in decreased expression of protein:
- CXCL8 (PMID 8006454)

Compound: ethylphenylpropiolate (MeSH C015202)
